TCA cycle III (animals) (MetaCyc pathway; reactions matched in BKMS-react)

- L-lactate dehydrogenase (EC 1.1.1.27) [Homo sapiens LDHAL6A, LDHAL6B, LDHA, LDHB, LDHC; Mus musculus Ldha, Ldhb, Ldhc; Bacillus subtilis subsp. subtilis str. 168 ldh]; D-lactate dehydrogenase (EC 1.1.1.28) [Escherichia coli K-12 ldhA]; malate dehydrogenase [NAD(P)+] (EC 1.1.1.299); L-2-hydroxycarboxylate dehydrogenase (NAD+) (EC 1.1.1.337); malate dehydrogenase (EC 1.1.1.37) [Homo sapiens MDH1, MDH2, PHGDH; Mus musculus Mdh1, Mdh2; Saccharomyces cerevisiae S288C MDH2, MDH1, MDH3; Escherichia coli K-12 mdh; Arabidopsis thaliana MDH1, MDH2, MDH3, At1g53240, At3g15020, At3g47520, PMDH1, PMDH2; Bacillus subtilis subsp. subtilis str. 168 mdh]; L-2-hydroxycarboxylate dehydrogenase [NAD(P)+] (EC 1.1.1.375); malate dehydrogenase (oxaloacetate-decarboxylating) (EC 1.1.1.38) [Homo sapiens ME2; Mus musculus Me2; Saccharomyces cerevisiae S288C MAE1; Escherichia coli K-12 maeA; Bacillus subtilis subsp. subtilis str. 168 mleA, maeA, malS]; hydroxypyruvate reductase (EC 1.1.1.81) [Homo sapiens GRHPR; Mus musculus Grhpr; Saccharomyces cerevisiae S288C GOR1; Escherichia coli K-12 ghrA, ghrB; Arabidopsis thaliana HPR2, HPR3]; malate dehydrogenase (NADP+) (EC 1.1.1.82) [Arabidopsis thaliana At5g58330]; 3-isopropylmalate dehydrogenase (EC 1.1.1.85) [Saccharomyces cerevisiae S288C LEU2; Escherichia coli K-12 leuB; Arabidopsis thaliana IMDH1, IMDH2, IMDH3; Bacillus subtilis subsp. subtilis str. 168 leuB]; phosphoglycerate dehydrogenase (EC 1.1.1.95) [Homo sapiens PHGDH; Mus musculus Phgdh; Saccharomyces cerevisiae S288C SER33, SER3; Escherichia coli K-12 serA; Arabidopsis thaliana PGDH1, PGDH2, PGDH3; Bacillus subtilis subsp. subtilis str. 168 serA]; diiodophenylpyruvate reductase (EC 1.1.1.96): (S)-malate + NAD+ = oxaloacetate + NADH + H+
   note: natural substrates
   ids: KEGG R00342; MetaCyc MALATE-DEH-RXN,RXN-10813_WOP; SABIO-RK 113; BRENDA BR29300,BS188027
- fumarate hydratase (EC 4.2.1.2) [Homo sapiens FH; Mus musculus Fh; Saccharomyces cerevisiae S288C FUM1; Escherichia coli K-12 fumA, fumB, fumC, fumD, fumE; Arabidopsis thaliana FUM1, FUM2; Bacillus subtilis subsp. subtilis str. 168 fumC]; (S)-2-methylmalate dehydratase (EC 4.2.1.34): (S)-malate = fumarate + H2O
   note: natural substrates
   ids: KEGG R01082; MetaCyc FUMHYDR-RXN; SABIO-RK 256; BRENDA BR3389
- citrate (Si)-synthase (EC 2.3.3.1) [Homo sapiens CS; Mus musculus Cs; Saccharomyces cerevisiae S288C CIT1, CIT3]; homocitrate synthase (EC 2.3.3.14) [Saccharomyces cerevisiae S288C LYS20, LYS21]; citrate synthase (unknown stereospecificity) (EC 2.3.3.16) [Saccharomyces cerevisiae S288C CIT2; Escherichia coli K-12 gltA, prpC; Arabidopsis thaliana CSY1, CSY2, CSY3, CSY4, CSY5; Bacillus subtilis subsp. subtilis str. 168 citZ, citA, mmgD]; citrate (Re)-synthase (EC 2.3.3.3): acetyl-CoA + H2O + oxaloacetate = citrate + CoA
   note: (pro-S)-carboxymethyl-forming (ec 2.3.3.1)   (pro-R)-carboxymethyl-forming (ec 2.3.3.3)   unknown stereospecificity (ec 2.3.3.16); The mammalian citrate synthase is located solely in the mitochondrial matrix. Citrate enters the mitochondrial matrix to react with the enzyme. Experiments done in rat liver indicate that this reaction is physiologically irreversible |CITS: [7060582]|. The reaction occurs in peroxisome in fungi |CITS: [1897942]| and plants |CITS: [15923350]| and in bacterial cytosol |CITS: [4211224]|.; natural substrates
   ids: KEGG R00351; MetaCyc CITSYN-RXN; SABIO-RK 267; BRENDA BR44118
- succinate-CoA ligase (GDP-forming) (EC 6.2.1.4) [Homo sapiens SUCLG1, SUCLG2; Mus musculus Suclg1, Suclg2]: GTP + succinate + CoA = GDP + phosphate + succinyl-CoA
   note: natural substrates
   ids: KEGG R00432; MetaCyc SUCCINATE--COA-LIGASE-GDP-FORMING-RXN; SABIO-RK 259; BRENDA BR87
- acetate-CoA ligase (ADP-forming) (EC 6.2.1.13); succinate-CoA ligase (GDP-forming) (EC 6.2.1.4) [Homo sapiens SUCLG1, SUCLG2; Mus musculus Suclg1, Suclg2]; succinate-CoA ligase (ADP-forming) (EC 6.2.1.5) [Homo sapiens SUCLG1, SUCLA2; Mus musculus Suclg1, Sucla2; Saccharomyces cerevisiae S288C LSC1, LSC2; Escherichia coli K-12 sucC, sucD; Arabidopsis thaliana At5g08300, At5g23250, At2g20420; Bacillus subtilis subsp. subtilis str. 168 sucC, sucD]: ATP + succinate + CoA = ADP + phosphate + succinyl-CoA
   note: natural substrates
   ids: KEGG R00405; MetaCyc SUCCCOASYN-RXN; SABIO-RK 260; BRENDA BR88
- succinate dehydrogenase (EC 1.3.5.1) [Homo sapiens SDHA, SDHB; Mus musculus Sdha, Sdhb; Saccharomyces cerevisiae S288C SDH1, SDH2, YJL045W; Escherichia coli K-12 frdA, frdB, sdhA, sdhB; Arabidopsis thaliana SDH1-1, SDH1-2, SDH2-1, SDH2-2, SDH2-3; Bacillus subtilis subsp. subtilis str. 168 sdhA, sdhB]: succinate + ubiquinone = fumarate + ubiquinol
   note: natural substrates
   ids: MetaCyc SUCCINATE-DEHYDROGENASE-UBIQUINONE-RXN; SABIO-RK 11395,11396,258; BRENDA BS258746,BS406705
- isocitrate-homoisocitrate dehydrogenase (EC 1.1.1.286); isocitrate dehydrogenase (NAD+) (EC 1.1.1.41) [Homo sapiens IDH3A; Mus musculus Idh3a; Saccharomyces cerevisiae S288C IDH1, IDH2; Arabidopsis thaliana IDH5, IDH6]; isocitrate dehydrogenase (NADP+) (EC 1.1.1.42) [Homo sapiens IDH1, IDH2; Mus musculus Idh1, Idh2; Saccharomyces cerevisiae S288C IDP2, IDP3, IDP1; Escherichia coli K-12 icd; Arabidopsis thaliana CICDH, At5g14590, ICDH; Bacillus subtilis subsp. subtilis str. 168 icd]: threo-Ds-isocitrate + NAD+ = 2-oxoglutarate + CO2 + NADH
   note: natural substrates
   ids: MetaCyc ISOCITRATE-DEHYDROGENASE-NAD+-RXN; SABIO-RK 15068; BRENDA BS371189
- 2-methylcitrate dehydratase (2-methyl-trans-aconitate forming) (EC 4.2.1.117); aconitate hydratase (EC 4.2.1.3) [Homo sapiens ACO1, ACO2; Mus musculus Aco1, Aco2; Saccharomyces cerevisiae S288C ACO1; Escherichia coli K-12 acnA, acnB, prpD; Arabidopsis thaliana ACO1, ACO2, ACO3; Bacillus subtilis subsp. subtilis str. 168 citB]; no enzyme assigned: citrate = cis-aconitate + H2O
   note: natural substrates
   ids: KEGG R01325; MetaCyc ACONITATEDEHYDR-RXN; SABIO-RK 268; BRENDA BR419
- 2-oxoglutarate dehydrogenase system (EC 1.2.1.105); oxoglutarate dehydrogenase (succinyl-transferring) (EC 1.2.4.2) [Homo sapiens OGDH, OGDHL; Mus musculus Ogdh; Saccharomyces cerevisiae S288C KGD1; Escherichia coli K-12 sucA; Bacillus subtilis subsp. subtilis str. 168 odhA]; 3-methyl-2-oxobutanoate dehydrogenase (2-methylpropanoyl-transferring) (EC 1.2.4.4) [Homo sapiens BCKDHA, BCKDHB; Mus musculus Bckdha, Bckdhb; Arabidopsis thaliana At1g21400, At5g09300, BCDH BETA1, DIN4; Bacillus subtilis subsp. subtilis str. 168 bfmBAA, bfmBAB]: 2-oxoglutarate + CoA + NAD+ = succinyl-CoA + CO2 + NADH
   note: multienzyme system: ec 1.2.4.2, ec 2.3.1.61 and ec 1.8.1.4   multi-step reaction (see R01700+R02570+R07618); This reaction sums up the three reactions that are catalyzed by the |FRAME: PWY-5084 "2-oxoglutarate dehydrogenase complex"|.; natural substrates, multi-step reaction
   ids: KEGG R08549; MetaCyc 2OXOGLUTARATEDEH-RXN; SABIO-RK 8163; BRENDA BR53166
- no enzyme assigned: cis-aconitate + H2O = D-threo-isocitrate
   note: natural substrates
   ids: MetaCyc ACONITATEHYDR-RXN
Gene names in square brackets are Swiss-Prot proteins with that EC number.